Glycerophospholipid metabolism in Streptococcus pneumoniae serotype 4 (strain ATCC BAA-334 / TIGR4)

Class: Membrane lipid metabolism

Member: Alpha-glycerophosphate oxidase, gene glpO (SP_2185), UniProt P35596, EC 1.1.3.21
  sn-glycerol 3-phosphate + O2 = dihydroxyacetone phosphate + H2O2 [RHEA:18369]
  Cofactors: FAD
  Location: Cell membrane; Peripheral membrane protein
Member: Glycerol-3-phosphate dehydrogenase [NAD(P)+], gene gpsA (SP_2091), UniProt Q97NF1, EC 1.1.1.94
  dihydroxyacetone phosphate + NADH + H(+) => sn-glycerol 3-phosphate + NAD(+) [RHEA:11092]
  dihydroxyacetone phosphate + NADPH + H(+) => sn-glycerol 3-phosphate + NADP(+) [RHEA:11096]
  Location: Cytoplasm
  Function: Catalyzes the reduction of the glycolytic intermediate dihydroxyacetone phosphate (DHAP) to sn-glycerol 3-phosphate (G3P), the key precursor for phospholipid synthesis.
  Evidence for the pathway: by sequence model
